Influence of Arginine Methylation in Immunity and Inflammation
The Influence of Arginine Methylation in Immunity and Inflammation. Nivine Srour, et al. J Inflamm Res. 2022;15:2939-2958. PMC9114649, F4

The roles of PRMT1, CARM1, PRMT5, and PRMT7 in cancer immunotherapy. (A) Protein arginine methyltransferase 1 (PRMT1) regulates programmed death-ligand 1 (PD-L1) expression in cancer cells and decreases tumor cell apoptosis. Also, PRMT1 induces the expression of the immunosuppressive factor, vascular endothelial growth factor (VEGF), and inhibits the expression of interferon (IFN) stimulates genes (ISGs). This, in turn, decreases the expression of several cytokines and chemokines and leads to immune checkpoint blockade resistance. (B) In tumor cells, co-activator-associated methyltransferase 1 (CARM1) inhibits ISG expression. This leads to inhibition of the type I IFN response and decreases the number of CD8+ T cells in the tumor microenvironment. This increases the resistance of tumors cells to cancer immunotherapy. (C) Protein arginine methyltransferase 5 (PRMT5) promotes immunosuppression in cancer cells by inhibiting the transcription of NOD-like receptor (NLR)-family caspase activation and recruitment domain (CARD)-containing 5, which, in turn, modulates the expression of major histocompatibility complex I (MHC-I). This decreases antigen presentation and tumor recognition. Also, PRMT5 interacts directly with the transcription factor forkhead box P3 (FOXP3); dimethylates it at positions R27, R51, and R146; and suppresses T cells function. (D) Protein arginine methyltransferase 7 (PRMT7) maintains low expression of double-stranded RNA (dsRNA) repetitive elements that mimic viral induction of the retinoic acid-inducible gene I (RIG-I) pathway. This inhibits type I IFN and pro-inflammatory cytokine gene expression and decreases the sensitivity of tumors to the immune checkpoint blockade.

Text mining of the figure suggests these Homo sapiens genes: PRMT1, CARM1, CCL5, CXCL10, IRF7, IFIT1, TAP1, PRMT5, NLRC5, FOXP3, PRMT7
